MNXR170699: 4-hydroxybenzoate brominase (decarboxylating)

Reaction: CO2 + 2,4-dibromophenol + NADP(+) + 2 H2O = 3 H(+) + O2 + NADPH + bromide + 3-bromo-4-hydroxybenzoate
Mass and charge balanced.
Compounds:
- CO2 (MNXM13; chebi:16526), CO2, charge 0, SMILES O=C=O
- 2,4-dibromophenol (MNXM34511; chebi:34238), C6H4Br2O, charge 0, SMILES OC1=C(Br)C=C(Br)C=C1
- NADP(+) (MNXM5; chebi:58349), C21H25N7O17P3, charge -3, SMILES NC(=O)C1=CC=C[N+]([C@@H]2O[C@H](COP(=O)([O-])OP(=O)([O-])OC[C@H]3O[C@@H](N4C=NC5=C4N=CN=C5N)[C@H](OP(=O)([O-])[O-])[C@@H]3O)[C@@H](O)[C@H]2O)=C1
- H2O (WATER; mnx:WATER), H2O, charge 0, SMILES [H]O[H]
- H(+) (MNXM1; mnx:PROTON), H, charge 1, SMILES [H+]
- O2 (MNXM735438; chebi:15379), O2, charge 0, SMILES O=O
- NADPH (MNXM738702; chebi:57783), C21H26N7O17P3, charge -4, SMILES NC(=O)C1=CN([C@@H]2O[C@H](COP(=O)([O-])OP(=O)([O-])OC[C@H]3O[C@@H](N4C=NC5=C4N=CN=C5N)[C@H](OP(=O)([O-])[O-])[C@@H]3O)[C@@H](O)[C@H]2O)C=CC1
- bromide (MNXM740736; chebi:15858), Br, charge -1, SMILES [Br-]
- 3-bromo-4-hydroxybenzoate (MNXM746110; chebi:140203), C7H4BrO3, charge -1, SMILES O=C([O-])C1=CC=C(O)C(Br)=C1
EC numbers: 1.14.19.55 (4-hydroxybenzoate brominase (decarboxylating))

The same reaction in each source database:
- KEGG R12016: 3-Bromo-4-hydroxybenzoate + NADPH + Bromide + Oxygen + 2 H+ <=> 2,4-Dibromophenol + NADP+ + CO2 + 2 H2O
- MetaCyc RXN-19062: 3-bromo-4-hydroxybenzoate + bromide + dioxygen + NADPH + 3 H+ => 2,4-dibromophenol + CO2 + 2 H2O + NADP+
- Rhea 56356: 3-bromo-4-hydroxybenzoate + bromide + NADPH + O2 + 3 H(+) = 2,4-dibromophenol + CO2 + NADP(+) + 2 H2O
- ModelSEED rxn40969: NADPH + O2 + 3 H+ + HBr + 3-bromo-4-hydroxybenzoate = 2 H2O + NADP + CO2 + 2,4-Dibromophenol
